Ppp1r14bl (MGI:MGI:1914005)
GO-CAM causal activity model. Organism: Mus musculus.

Annotated activities:
- Ppp1r14bl acts causally upstream of or within innate immune response [PMID 19805818]
Other statements:
- Ppp1r14bl has no recorded location [GO_REF:0000015]